SynGO synapse annotation of CDH2
GO-CAM causal activity model. Organism: Gallus gallus.
Rationale: 2/11/2017 Pim - Authors show N-cadherin labeling of the synaptic cleft outside of the area defined by the active zone and PSD (Fig.7E). The authors interpret this labeling as to originate from N-cadherin proteins intergral to the plasm membranes of the pre- and postsynaptic compartments. They do this based on the observations that 1) N-cadherin interacts with intracellular alphaN-catenin protein (Fig.8) and that 2) alphaN-catenin is present at the interface of the presynaptic as well as the postsynaptic plasma membrane at a region reminiscent of the N-cadherin area (Fig.7F; no double staining was used). - Based on the known transmembrane topology of the protein, the "integral component of ... membrane" term was chosen.. Experimental description: Materials and methods. "For adult mice those older than 1 mo were used.........The days when the animals were born was regarded as postnatal day 0. The study also used chicken tissue but figures for the annotation involved mouse tissue.
Gene products: CDH2

Annotated activities:
1. activity of CDH2 [direct assay, electron microscopy, immunodetection assay: PMID 8909549]
   occurs in: postsynaptic membrane (part of midbrain) [PMID 8909549]